Organism: Homo sapiens
Source: miRTarBase
Content: experimentally tested microRNA to target interactions; genes are those of the organism named

Repressed targets with strong evidence (1):
- NKX3-1 (NK3 homeobox 1): Luciferase reporter assay, Microarray, qRT-PCR, Western blot (site AAUUAAACUUAAGUCCAGA, GGCUUCAUUUUCGUCCAGA); PMID 26313654

Weak evidence from HITS-CLIP, PMID 19536157 (5):
- DCTPP1 (dCTP pyrophosphatase 1)
- HIPK3 (homeodomain interacting protein kinase 3)
- PPARGC1B (PPARG coactivator 1 beta)
- RCC2 (regulator of chromosome condensation 2)
- WDR33 (WD repeat domain 33)

Weak evidence from HITS-CLIP, PMID 23313552 (3):
ACACA, LGSN, P4HB

Weak evidence from HITS-CLIP, PMID 23824327 (3):
- TGFB2 (transforming growth factor beta 2)
- NDST1 (N-deacetylase and N-sulfotransferase 1)
- MYRF (myelin regulatory factor)

Weak evidence from HITS-CLIP, PMID 27418678 (2):
IGDCC3, CELF4

Weak evidence from HITS-CLIP, PMID 28735896 (1):
- DPY19L3 (dpy-19 like C-mannosyltransferase 3)

Weak evidence from PAR-CLIP, PMID 20371350 (2):
- CACNG8 (calcium voltage-gated channel auxiliary subunit gamma 8)
- WTAP (WT1 associated protein)

Weak evidence from PAR-CLIP, PMID 21572407 (2):
AKT1, RAP1B

Weak evidence from PAR-CLIP, PMID 22012620 (7):
ARGFX, ARL8B, CYP20A1, ESYT2, HAUS3, PRKD2, SPA17

Weak evidence from PAR-CLIP, PMID 22291592 (1):
KCNJ6

Weak evidence from PAR-CLIP, PMID 23446348 (2):
TXNL1 VPS37B

Weak evidence from PAR-CLIP, PMID 23592263 (2):
- REST (RE1 silencing transcription factor)
- ZNF609 (zinc finger protein 609)

Weak evidence from PAR-CLIP, PMID 26701625 (2):
- LMNB2 (lamin B2)
- YY1 (YY1 transcription factor)

Weak evidence from PAR-CLIP, PMID 27292025 (2):
RDH11, CAB39

microRNA: hsa-miR-378b
